fructoselysine 3-epimerase
KEGG ortholog K10709
Symbol: frlC
EC: 5.1.3.41

Reactions catalysed
Fructoselysine <=> Psicoselysine (R11720)

Functional classification
KEGG Orthology (KO) > Not Included in Pathway or Brite > Unclassified: metabolism > Enzymes with EC numbers
Enzymes > 5. Isomerases > 5.1  Racemases and epimerases > 5.1.3  Acting on carbohydrates and derivatives > 5.1.3.41  fructoselysine 3-epimerase

Genes in model organisms
Escherichia coli K-12 MG1655: frlC

Cross-references
COG: COG1082

References
Wiame E and Van Schaftingen E. Fructoselysine 3-epimerase, an enzyme involved in the metabolism of the unusual Amadori compound psicoselysine in Escherichia coli. Biochem J 378:1047-52 (2004) PMID:14641112
